Protein: Cbl (Cbl proto-oncogene)
Species: Mus musculus
Database: PhosphoSitePlus regulatory sites
Protein type: Adaptor/scaffold; EC 6.3.2.-; EC 6.3.2.19; Ligase; Motility/polarity/chemotaxis; Oncoprotein; UBIQUITIN LIGASE; Ubiquitin conjugating system; Ubiquitin ligase
UniProt: P22682

Modified sites with a known effect (4):
- Y369 phosphorylation: TQEQYELyCEMGSTF | function: ubiquitination | process: carcinogenesis, inhibited; signaling pathway regulation | note: inhibits FLT3 ubiquitination and degradation and hence FLT3 signaling | PMID 36206490
- Y698 phosphorylation: ESEEDTEyMTPTSRP | function: ubiquitination | note: induces SYK ubiquitination | PMID 38019655
- Y737 phosphorylation: QQIDSCTyEAMYNIQ | function: molecular association, regulation; ubiquitination; phosphorylation | process: cytoskeletal reorganization | protein binding: Src (induced) | PMID 20133944; 21967979; 34019873; 38019655
- Y780 phosphorylation: SENEDDGyDVPKPPV | function: molecular association, regulation; ubiquitination | process: cytoskeletal reorganization | protein binding: Src (induced) | PMID 34019873; 38019655
